Caption: The resulting GRN of the MCs’ pathway in P. falciparum. The straight lines represent activation relationship (positive correlation), while the dotted lines represent inhibitory relationship (negative correlation). The intensity of the lines represents the amount of regulation. The red nodes are the hubs – master activators/repressors – while the yellow nodes are their predicted target genes.
Paper: In Silico Gene Regulatory Network of the Maurer’s Cleft Pathway in Plasmodium falciparum. Itunuoluwa Isewon, et al. Evol Bioinform Online. 2015;11:231-238. PMC4620995, F2
Pathway figure: The resulting GRN of the MCs’ pathway in P
